References for The Fungal Mating-type Pheromone Receptor (MAT-PR) Family (TC 9.B.45)

Di Segni, G., S. Gastaldi, M. Zamboni, and G.P. Tocchini-Valentini. (2011). Yeast pheromone receptor genes STE2 and STE3 are differently regulated at the transcription and polyadenylation level. Proc. Natl. Acad. Sci. USA 108: 17082-17086.
Gastaldi, S., M. Zamboni, G. Bolasco, G. Di Segni, and G.P. Tocchini-Valentini. (2016). Analysis of random PCR-originated mutants of the yeast Ste2 and Ste3 receptors. Microbiologyopen 5: 670-686.
Krystofova, S. and K.A. Borkovich. (2006). The predicted G-protein-coupled receptor GPR-1 is required for female sexual development in the multicellular fungus Neurospora crassa. Eukaryot. Cell. 5: 1503-1516.
Nakayama, N., A. Miyajima, and K. Arai. (1987). Common signal transduction system shared by STE2 and STE3 in haploid cells of Saccharomyces cerevisiae: autocrine cell-cycle arrest results from forced expression of STE2. EMBO. J. 6: 249-254.
Shalaeva, D.N., M.Y. Galperin, and A.Y. Mulkidjanian. (2015). Eukaryotic G protein-coupled receptors as descendants of prokaryotic sodium-translocating rhodopsins. Biol Direct 10: 63.
Turrà, D., M. El Ghalid, F. Rossi, and A. Di Pietro. (2015). Fungal pathogen uses sex pheromone receptor for chemotropic sensing of host plant signals. Nature 527: 521-524.
Vitale, S., A. Partida-Hanon, S. Serrano, &.#.1.9.3.;. Martínez-Del-Pozo, A. Di Pietro, D. Turrà, and M. Bruix. (2017). Structure-Activity Relationship of α Mating Pheromone from the Fungal Pathogen Fusarium oxysporum. J. Biol. Chem. 292: 3591-3602.
Yee, D.C., M.A. Shlykov, A. Västermark, V.S. Reddy, S. Arora, E.I. Sun, and M.H. Saier, Jr. (2013). The transporter-opsin-G protein-coupled receptor (TOG) superfamily. FEBS J. 280: 5780-5800.